Lipid IV(A) biosynthesis in Xylella fastidiosa (strain 9a5c)

Class: Glycolipid biosynthesis

Sub-pathway: lipid IV(A) from (3R)-3-hydroxytetradecanoyl-[acyl-carrier-protein] and UDP-N-acetyl-alpha-D-glucosamine
Step 1 of 6: Acyl-[acyl-carrier-protein]--UDP-N-acetylglucosamine O-acyltransferase, gene lpxA (XF_1043), UniProt Q9PEI5, EC 2.3.1.129
  a (3R)-hydroxyacyl-[ACP] + UDP-N-acetyl-alpha-D-glucosamine = a UDP-3-O-[(3R)-3-hydroxyacyl]-N-acetyl-alpha-D-glucosamine + holo-[ACP] [RHEA:67812]
  Location: Cytoplasm
  Function: Involved in the biosynthesis of lipid A, a phosphorylated glycolipid that anchors the lipopolysaccharide to the outer membrane of the cell.
  Evidence for the pathway: by sequence model
Step 2 of 6: UDP-3-O-acyl-N-acetylglucosamine deacetylase, gene lpxC (XF_0803), UniProt Q9PF75, EC 3.5.1.108
  a UDP-3-O-[(3R)-3-hydroxyacyl]-N-acetyl-alpha-D-glucosamine + H2O = a UDP-3-O-[(3R)-3-hydroxyacyl]-alpha-D-glucosamine + acetate [RHEA:67816]
  Cofactors: Zn(2+)
  Evidence for the pathway: by sequence model
Step 4 of 6: UDP-2,3-diacylglucosamine hydrolase, gene lpxH (XF_2588), UniProt Q9PAD0, EC 3.6.1.54
  UDP-2-N,3-O-bis[(3R)-3-hydroxytetradecanoyl]-alpha-D-glucosamine + H2O = 2-N,3-O-bis[(3R)-3-hydroxytetradecanoyl]-alpha-D-glucosaminyl 1-phosphate + UMP + 2 H(+) [RHEA:25213]
  Cofactors: Mn(2+)
  Location: Cell inner membrane; Peripheral membrane protein; Cytoplasmic side
  Evidence for the pathway: by sequence model
Step 6 of 6: Tetraacyldisaccharide 4'-kinase, gene lpxK (XF_1082), UniProt Q9PEE6, EC 2.7.1.130
  a lipid A disaccharide + ATP = a lipid IVA + ADP + H(+) [RHEA:67840]
  Function: Transfers the gamma-phosphate of ATP to the 4'-position of a tetraacyldisaccharide 1-phosphate intermediate (termed DS-1-P) to form tetraacyldisaccharide 1,4'-bis-phosphate (lipid IVA).
  Evidence for the pathway: by sequence model
